Protein lipoylation via endogenous pathway in Shewanella pealeana (strain ATCC 700345 / ANG-SQ1)

Class: Protein modification

Sub-pathway: protein N(6)-(lipoyl)lysine from octanoyl-[acyl-carrier-protein]
Step 1 of 2: Octanoyltransferase, gene lipB (Spea_3155), UniProt A8H7D4, EC 2.3.1.181
  octanoyl-[ACP] + L-lysyl-[protein] = N(6)-octanoyl-L-lysyl-[protein] + holo-[ACP] + H(+) [RHEA:17665]
  Location: Cytoplasm
  Function: Catalyzes the transfer of endogenously produced octanoic acid from octanoyl-acyl-carrier-protein onto the lipoyl domains of lipoate-dependent enzymes. Lipoyl-ACP can also act as a substrate although octanoyl-ACP is likely to be the physiological substrate.
  Evidence for the pathway: by sequence model
Step 2 of 2: Lipoyl synthase, gene lipA (Spea_3156), UniProt A8H7D5, EC 2.8.1.8
  [[Fe-S] cluster scaffold protein carrying a second [4Fe-4S](2+) cluster] + N(6)-octanoyl-L-lysyl-[protein] + 2 oxidized [2Fe-2S]-[ferredoxin] + 2 S-adenosyl-L-methionine + 4 H(+) = [[Fe-S] cluster scaffold protein] + N(6)-[(R)-dihydrolipoyl]-L-lysyl-[protein] + 4 Fe(3+) + 2 hydrogen sulfide + 2 5'-deoxyadenosine + 2 L-methionine + 2 reduced [2Fe-2S]-[ferredoxin] [RHEA:16585]
  Cofactors: [4Fe-4S] cluster
  Location: Cytoplasm
  Function: Catalyzes the radical-mediated insertion of two sulfur atoms into the C-6 and C-8 positions of the octanoyl moiety bound to the lipoyl domains of lipoate-dependent enzymes, thereby converting the octanoylated domains into lipoylated derivatives.
  Evidence for the pathway: by sequence model
